HIF1A: innate immunity interactions
Curated in InnateDB. Organism: Homo sapiens.

ARNTL interacts with HIF1A (physical association). two hybrid, PMID 25416956
CUL2 interacts with HIF1A (physical association). anti tag coimmunoprecipitation, embryonic kidney cell line, PMID 17439941; affinity chromatography technology, PMID 17439941; affinity chromatography technology, PMID 19940151; affinity chromatography technology, PMID 17132228; affinity chromatography technology, PMID 18323857; affinity chromatography technology, PMID 23401859
Complex of 3 interactors (physical association; Cyp2s1 dna). electrophoretic mobility supershift assay, hepatocyte, hepatoma cell line, PMID 17277313
Complex of 3 interactors (physical association; VEGFA dna). electrophoretic mobility supershift assay, PMID 11486006; unspecified method, PMID 11056166; unspecified method, PMID 8756616
Complex of 3 interactors (transcriptional regulation; PGK1 dna). electrophoretic mobility supershift assay, epithelial cell, osteosarcoma cell line, PMID 16126907
Complex of 5 interactors (transcriptional regulation; VEGFA dna). electrophoretic mobility supershift assay, PMID 11486006
EGLN2 interacts with HIF1A (physical association). anti bait coimmunoprecipitation, PMID 16511565; anti tag coimmunoprecipitation, epithelial cell, embryonic kidney cell line, PMID 24145445; pull down, PMID 17353276
HIF1A interacts with ACE (transcriptional regulation; ACE dna). chromatin immunoprecipitation assays, smooth muscle cell, pulmonary artery, PMID 19592460
HIF1A interacts with ANGPTL4 (physical association; ANGPTL4 dna). chromatin immunoprecipitation assay, epithelial cell, embryonic kidney cell line, PMID 25889814
HIF1A interacts with CEACAM5 (transcriptional regulation; CEACAM5 dna). chromatin immunoprecipitation assays, epithelial cell, breast adenocarcinoma cell line, PMID 17657737
HIF1A interacts with CHKA (physical association; CHKA dna). chromatin immunoprecipitation assays, epithelial cell, prostate adenocarcinoma cell, PMID 18172309
HIF1A interacts with CNPY2 (physical association; CNPY2 dna). chromatin immunoprecipitation assay, vascular associated smooth muscle cell, PMID 25589425
HIF1A interacts with CTNNB1 (physical association). coimmunoprecipitation, epithelial cell of lung, large cell neuroendocrine carcinoma cell, PMID 18593917
HIF1A interacts with CXCR4 (physical association). unspecified method, PMID 16840440; chromatin immunoprecipitation assay, endothelial cell, umbilical vein endothelial cell line, PMID 20007689; chromatin immunoprecipitation assay, renal cell carcinoma cell line, PMID 17083723
HIF1A interacts with EGLN1 (physical association). anti bait coimmunoprecipitation, PMID 16511565; anti tag coimmunoprecipitation, PMID 16511565; pull down, PMID 17353276; anti tag coimmunoprecipitation, epithelial cell, embryonic kidney cell line, PMID 24145445
HIF1A interacts with EGLN3 (physical association). anti bait coimmunoprecipitation, PMID 16511565; pull down, PMID 17353276; anti tag coimmunoprecipitation, epithelial cell, embryonic kidney cell line, PMID 24145445; affinity chromatography technology, PMID 24015760
HIF1A interacts with EGR1 (transcriptional regulation). chromatin immunoprecipitation assays, epithelial cell, prostate cancer cell line, PMID 18506761
HIF1A interacts with ENG (physical association). electrophoretic mobility supershift assay, PMID 12228247
HIF1A interacts with EP300 (physical association). anti tag coimmunoprecipitation, kidney cell line, PMID 17502379; anti bait coimmunoprecipitation, PMID 18268343; affinity chromatography technology, PMID 14691445; anti bait coimmunoprecipitation, PMID 19071119; affinity chromatography technology, PMID 11940656; affinity chromatography technology, PMID 11823643; affinity chromatography technology, PMID 19940151; affinity chromatography technology, PMID 21148070; affinity chromatography technology, PMID 19696166; affinity chromatography technology, PMID 15261140; affinity chromatography technology, PMID 17502379; affinity chromatography technology, PMID 20603618; affinity chromatography technology, PMID 16543236; anti bait coimmunoprecipitation, PMID 19680224; affinity chromatography technology, PMID 23880760
HIF1A interacts with EPO (physical association; EPO dna). unspecified method, PMID 17085541; chromatin immunoprecipitation assays, epithelial cell, liver cancer cell, PMID 15674338
HIF1A interacts with HDAC1 (physical association). anti bait coimmunoprecipitation, PMID 16511565; anti tag coimmunoprecipitation, epithelial cell, embryonic kidney cell line, PMID 17273746; affinity chromatography technology, PMID 16511565; affinity chromatography technology, PMID 17273746; affinity chromatography technology, PMID 21148070; affinity chromatography technology, PMID 24015760
HIF1A interacts with HDAC3 (physical association). anti tag coimmunoprecipitation, epithelial cell, embryonic kidney cell line, PMID 17273746; affinity chromatography technology, PMID 17273746
HIF1A interacts with HIF1AN (physical association). anti bait coimmunoprecipitation, PMID 19071119; affinity chromatography technology, PMID 11641274; affinity chromatography technology, PMID 19940151; affinity chromatography technology, PMID 19696166; anti tag coimmunoprecipitation, epithelial cell, embryonic kidney cell line, PMID 24145445
HIF1A interacts with HIF3A (physical association). coimmunoprecipitation, epithelial cell, embryonic kidney cell line, PMID 16126907
HIF1A interacts with HILPDA (physical association). chromatin immunoprecipitation assay, epithelial cell, embryonic kidney cell line, PMID 25889814
HIF1A interacts with KCNMB1 (physical association; KCNMB1 dna). chromatin immunoprecipitation assay, smooth muscle cell, pulmonary artery smooth muscle cell, PMID 22114151
HIF1A interacts with LDHA (physical association; LDHA dna). chromatin immunoprecipitation assay, epithelial cell, pancreatic ductal carcinoma cell, PMID 28193910
HIF1A interacts with LEP (physical association; LEP dna). chromatin immunoprecipitation assay, epithelial cell, embryonic kidney cell line, PMID 25889814
HIF1A interacts with MDM2 (physical association). coimmunoprecipitation, epithelial cell of lung, large cell neuroendocrine carcinoma cell, PMID 17234751; affinity chromatography technology, PMID 12606552; affinity chromatography technology, PMID 19696166
HIF1A interacts with MUC3A (physical association; MUC3A dna). chromatin immunoprecipitation assays, epithelial cell, cervical cancer cell line, PMID 16823775
HIF1A interacts with MVP (physical association). coimmunoprecipitation, epithelial cell, renal cell carcinoma cell, PMID 20175781
HIF1A interacts with NAA10 (physical association). anti tag coimmunoprecipitation, PMID 16288748; coimmunoprecipitation, epithelial cell of lung, large cell neuroendocrine carcinoma cell, PMID 18593917; affinity chromatography technology, PMID 16288748; affinity chromatography technology, PMID 16511565
HIF1A interacts with NR4A3 (physical association; NR4A3 dna). chromatin immunoprecipitation assay, endothelial cell, umbilical vein endothelial cell line, PMID 19720740
HIF1A interacts with RAB4B (physical association). pull down, PMID 17353276
HIF1A interacts with RPTOR (physical association). pull down, kidney cell line, PMID 17502379; anti tag coimmunoprecipitation, kidney cell line, PMID 17502379; affinity chromatography technology, PMID 17502379
HIF1A interacts with SERPINE1 (physical association; SERPINE1 dna). electrophoretic mobility supershift assay, hepatocyte, hepatoma cell line, PMID 15968405
HIF1A interacts with SMAD3 (physical association). anti tag coimmunoprecipitation, fibroblast, kidney, PMID 12228247; anti tag coimmunoprecipitation, epithelial cell, cervical cancer cell line, PMID 11486006; coimmunoprecipitation, epithelial cell, cervical cancer cell line, PMID 11486006; pull down, PMID 11486006; affinity chromatography technology, PMID 11486006; affinity chromatography technology, PMID 12228247
HIF1A interacts with STAT3 (physical association). coimmunoprecipitation, epithelial cell, pancreatic ductal carcinoma cell, PMID 15735682; affinity chromatography technology, PMID 18985005; affinity chromatography technology, PMID 15735682
HIF1A interacts with VASP (physical association; VASP dna). electrophoretic mobility supershift assay, epithelial cell, embryonic kidney cell line, PMID 22320863
HIF1A interacts with VEGFA (physical association; VEGFA dna). electrophoretic mobility supershift assay, epithelial cell, cervical cancer cell line, PMID 11486006; pull down, fibroblast, kidney, PMID 11486006; chromatin immunoprecipitation assays, epithelial cell, liver cancer cell, PMID 15674338; chromatin immunoprecipitation assay, osteosarcoma cell line, PMID 25860662
HIF1A interacts with VEGFA (physical association; VEGFA rna). chromatin immunoprecipitation assay, epithelial cell, osteosarcoma cell line, PMID 25644713
HIF1A interacts with VEGFA (physical association; VEGFA rna). electrophoretic mobility supershift assay, epithelial cell, cervical cancer cell line, PMID 11486006; pull down, fibroblast, kidney, PMID 11486006; chromatin immunoprecipitation assays, epithelial cell, liver cancer cell, PMID 15674338; chromatin immunoprecipitation assay, osteosarcoma cell line, PMID 25860662
HIF1A interacts with VEGFA (transcriptional regulation; VEGFA dna). chromatin immunoprecipitation assays, epithelial cell, pancreatic ductal carcinoma cell, PMID 15735682
HIF1A interacts with VTCN1 (physical association; VTCN1 dna). chromatin immunoprecipitation assay, epithelial cell, breast adenocarcinoma cell line, PMID 25725157
HIF1A interacts with YY1 (physical association). anti bait coimmunoprecipitation, epithelial cell, osteosarcoma cell line, PMID 25644713
HIF1A physically interacts with AR (physical interaction; HIF1A as Transcription factor). coimmunoprecipitation, epithelial cell, prostate cancer cell line, PMID 17011549
Irf4 interacts with HIF1A (physical association; HIF1A dna). chromatin immunoprecipitation assay, CD8-positive, alpha-beta T cell, spleen, PMID 24056747
NDRG2 interacts with HIF1A (transcriptional regulation; NDRG2 dna). chromatin immunoprecipitation assays, epithelial cell, lung adenocarcinoma cell line, PMID 18209490
SEPT9 interacts with HIF1A (physical association). anti bait coimmunoprecipitation, head and neck squamous cell carcinoma cell line, PMID 19934318; affinity chromatography technology, PMID 16424018
SP1 interacts with HIF1A (physical association). anti bait coimmunoprecipitation, PMID 17024177; competition binding, PMID 17024177; coimmunoprecipitation, epithelial cell, cervical cancer cell line, PMID 12228247; affinity chromatography technology, PMID 17024177; affinity chromatography technology, PMID 12228247
ZFP36 interacts with HIF1A (physical association). anti bait coimmunoprecipitation, epithelial cell, osteosarcoma cell line, PMID 25644713